Text mining of the figure suggests these Homo sapiens genes: EGFR, ATM, LINP1, H2AX, LIG4

Caption: LINP1 regulation and role in the NHEJ DNA-repair pathway. LINP1 expression levels are positively and negatively regulated by the EGF and p53 signaling pathways, respectively. On recognition of DNA DSBs by the Ku70–Ku80 complex, LINP1 and DNA-PKcs are recruited to form a synaptic complex joining the broken DNA ends and initiating DNA repair. NHEJ inhibitors currently evaluated in anti-cancer clinical trials in combination with radiotherapy are indicated, with miR-29 mimetics potentially offering a novel therapeutic avenue.
Paper: Long noncoding RNA LINP1: scaffolding non-homologous end joining. A Sakthianandeswaren, et al. Cell Death Discov. 2016;2:16059. PMC4979485, Figure 1
Pathway figure: LINP1 regulation and role in the NHEJ DNA-repair pathway
